Curated model of A. baumannii ATCC 19606 (BioModels MODEL2406250008): DG transport
Organism: Acinetobacter baumannii ATCC 19606 = CIP 70.34 = JCM 6841
1 reaction and 1 gene.

1. Deoxyguanosine:proton symporter (R880)
   External Deoxyguanosine [extracellular] + External H+ [extracellular] → Deoxyguanosine [cytoplasm] + H+ [cytoplasm]
   Genes: PROKKA_00205